MNXR184336: reaction in the MetaNetX namespace

Reaction: CO2 + a (2E,5S,6S,7R,8R,10E,12R,13S)-5,6,7,13-tetrahydroxy-3,8,12-trimethyltetradeca-2,10-dienoyl-[acp] = H(+) + a (2Z,5S,6S,7R,8R,10E,12R,13S)-3-(carboxymethyl)-5,6,7,13-tetrahydroxy-8,12-dimethyltetradeca-2,10-dienoyl-[acp]
Mass and charge balanced.
EC numbers: 4.1.1.ai

The same reaction in each source database:
- MetaCyc RXN-19852: a (2Z,5S,6S,7R,8R,10E,12R,13S)-3-(carboxymethyl)-5,6,7,13-tetrahydroxy-8,12-dimethyltetradeca-2,10-dienoyl-[acp] + H+ => a (2E,5S,6S,7R,8R,10E,12R,13S)-5,6,7,13-tetrahydroxy-3,8,12-trimethyltetradeca-2,10-dienoyl-[acp] + CO2
- ModelSEED rxn41958: H+ + MupJ-Product = CO2 + MupK-Product
